OptFlux repository model iOD907: Sesquiterpenoid and triterpenoid biosynthesis
Organism: Kluyveromyces lactis NRRL Y-1140
2 reactions and 2 genes.

- C00005 NADPH + C00080 H+ + C03428_Presqualene diphosphate_C30H52O7P2 → C00751 Squalene + C00013 Diphosphate + C00006 NADP+ in the cytoplasmic. R02872 C3 (Presqualenediphosphate+NADPH+H+=>Diphosphate+Squalene+NADP+) (EC 2.5.1.21), encoded by ERG9_KLULA_KLLA0D08866g.
- C00751 Squalene + C00005 NADPH + C00080 H+ + C00007 Oxygen → C00001 H2O + C00006 NADP+ + C01054 (S)-2,3-Epoxysqualene in the cytoplasmic. R02874 C3 (Squalene+Oxygen+NADPH+H+=>(S)-2,3-Epoxysqualene+NADP++H2O) (EC 1.14.13.132), encoded by ERG1_KLULA_KLLA0F15224g.

Genes: ERG9_KLULA_KLLA0D08866g, ERG1_KLULA_KLLA0F15224g